Pathway figure: Overview repair model of MMS-induced DNA damage in budding yeast by BER, translesion DNA synthesis (TLS) and HR (Adapted from ())
Paper: The Shu complex promotes error-free tolerance of alkylation-induced base excision repair products. Stephen K. Godin, et al. Nucleic Acids Res. 2016 Sep 30;44(17):8199-8215. PMC5041462, F10

Caption: Overview repair model of MMS-induced DNA damage in budding yeast by BER, translesion DNA synthesis (TLS) and HR (Adapted from ()). MMS damage leads to base lesions excised by the DNA glycosylase Mag1 to create an AP site. Both the MMS-induced base lesions and AP sites can lead to a replication fork block, which can either be bypassed by the TLS pathway (requiring Rev3) resulting in increased mutation frequency and therefore, error-prone repair (). During BER, Apn1/Apn2 further processes the AP site leading to 5′-dRPs, which are filled in by DNA polymerase ϵ and the 5′-dRP flap is cleaved by Rad27. Lig1 ligates the resulting nick. The 5′-dRP and flap as well as the nicked DNA can lead to replication fork collapse and DSB formation. The resulting DSB can be repaired by the high-fidelity HR pathway via the Shu complex, which is important for the critical Rad51 filament formation step of HR.
